Relations of Homo sapiens SNAPC1 in Comparative Toxicogenomics Database, through Pathway Commons
Pathway Commons computed the links between genes from records about chemicals. Many just mean that two genes share a chemical or a treatment in the cited papers.

SNAPC1 is affected by 17beta-estradiol [PMID 31614463]; 17beta-hydroxy-5alpha-androstan-3-one [PMID 29581250]; 5-fluorouracil [PMID 15585135, 16803524]; Arsenic [PMID 32525701]; CGP 52608 [PMID 28238834]; Lactic Acid [PMID 30851411]; N(alpha)-methyl-L-tryptophan [PMID 31054353]; Silver [PMID 26014281]; aflatoxin B1 [PMID 20106945]; aflatoxin M1 [PMID 30928695]; all-trans-retinoic acid [PMID 33167477]; aristolochic acid A [PMID 33212167]; benzo[a]pyrene [PMID 27901495]; benzo[a]pyrene diol epoxide I [PMID 19150397, 20018196]; calcitriol [PMID 21592394]; carmustine [PMID 15980968]; cisplatin [PMID 27392435]; copper(II) sulfate [PMID 19549813]; crocidolite asbestos [PMID 18687144]; cyclosporin A [PMID 20106945, 25562108, 27989131]; dioxygen [PMID 24236059, 26516004]; glycidyl methacrylate [PMID 36641056]; hydrogen peroxide [PMID 21179406]; leflunomide [PMID 28988120]; methylarsonous acid [PMID 24625837].
SNAPC1 is affected by methylmercury chloride [PMID 28001369]; nickel dichloride [PMID 17312168]; phenobarbital [PMID 19159669]; testosterone [PMID 21592394]; testosterone enanthate [PMID 17440010]; torcetrapib [PMID 23228038]; valproic acid [PMID 28001369, 29154799].
SNAPC1 is in a complex with RORA.